Organism: Staphylococcus aureus (strain MW2)

Sub-pathway: XMP from IMP
Step 1 of 1: Inosine-5'-monophosphate dehydrogenase, gene guaB (MW0366), UniProt Q8NY70, EC 1.1.1.205
  IMP + NAD(+) + H2O = XMP + NADH + H(+) [RHEA:11708]
  Cofactors: K(+)
  Regulation: Mycophenolic acid (MPA) is a non-competitive inhibitor that prevents formation of the closed enzyme conformation by binding to the same site as the amobile flap. In contrast, mizoribine monophosphate (MZP) is a competitive inhibitor that induces the closed conformation. MPA is a potent inhibitor of mammalian IMPDHs but a poor inhibitor of the bacterial enzymes. MZP is a more potent inhibitor of bacterial IMPDH.
  Function: Catalyzes the conversion of inosine 5'-phosphate (IMP) to xanthosine 5'-phosphate (XMP), the first committed and rate-limiting step in the de novo synthesis of guanine nucleotides, and therefore plays an important role in the regulation of cell growth.
  Evidence for the pathway: by sequence model

Pathway: XMP biosynthesis via de novo pathway (purine metabolism) in Staphylococcus aureus (strain MW2).
